ZNF74
Organism: Homo sapiens
Identifier: Q16587
Protein name: Zinc finger protein 74

Regulation collected from pathway and interaction resources:
TRIM28 (Transcription intermediary factor 1-beta) acts on ZNF74 [HINT, HPRD, PhosphoPoint, SPIKE; PMID 12684500, 17298944, 31403225, 35271311]
MYC (Myc proto-oncogene protein) activates ZNF74 [SPIKE; PMID 17093053]
E2F4 (Transcription factor E2F4) regulates transcription of ZNF74 [HTRIdb, JASPAR, PAZAR, DoRothEA confidence C; PMID 17531812]
Binding partners, no direction known: POLR2A [HPRD, Lit-BM-17; PMID 11313019, 9346935]

Intercellular roles and location: intracellular